# PTPRA (protein tyrosine phosphatase receptor type A)

Organism: Homo sapiens
Source: DEPOD

Protein substrates and sites (6):
- BCAR1 (BCAR1 scaffold protein, Cas family member): (in vitro and in vivo); PMID 10787408
- LYN (LYN proto-oncogene, Src family tyrosine kinase): Tyr-397 IEDNEyTAREG (in vivo); PMID 15537644
- EGFR (epidermal growth factor receptor): Tyr-1197 AENAEyLRVAP (in vitro); PMID 28065597
- FYN (FYN proto-oncogene, Src family tyrosine kinase): Tyr-531 ATEPQyQPGEN (in vivo); PMID 9535845
- SRC (SRC proto-oncogene, non-receptor tyrosine kinase): Tyr-416, Tyr-527, Tyr-530 IEDNEyTARQG, STEPQyQPGEN, STEPQyQPGEN (in vitro and in vivo); PMID 10698938, 11923305, 28065597
- PTPRA (protein tyrosine phosphatase receptor type A): Tyr-789 in isoform 2 DAFSDyANFK- (in vitro and in vivo); PMID 7518772
